cdh1 (ZFIN:ZDB-GENE-010606-1)
GO-CAM causal activity model. Organism: Danio rerio.

Annotated activities:
- cdh1 has G-protein alpha-subunit binding [physical interaction: PMID 19307601]
- cdh1 acts causally upstream of or within gastrulation with mouth forming second [mutant phenotype: PMID 15905076]
- cdh1 acts causally upstream of or within epiboly involved in gastrulation with mouth forming second [genetic interaction: PMID 19278297]
- cdh1 acts causally upstream of or within neural tube formation [mutant phenotype: PMID 15768401]
- cdh1 acts causally upstream of or within primordial germ cell migration [mutant phenotype: PMID 16129886]
- cdh1 acts causally upstream of or within cell-cell adhesion [mutant phenotype: PMID 16198297]
- cdh1 acts causally upstream of or within adherens junction maintenance [mutant phenotype: PMID 19278297]
- cdh1 acts causally upstream of or within neuron migration [mutant phenotype: PMID 16129396]
- cdh1 acts causally upstream of or within cell-cell adhesion involved in mesendodermal cell migration [mutant phenotype: PMID 20079641]
- cdh1 acts causally upstream of or within ectoderm development [mutant phenotype: PMID 15768401]
- cdh1 acts causally upstream of or within cell migration involved in gastrulation [mutant phenotype: PMID 15703282]
- cdh1 acts causally upstream of or within cell-cell adhesion involved in gastrulation [mutant phenotype: PMID 19404452]
- cdh1 acts causally upstream of or within cell adhesion [mutant phenotype: PMID 23667256]
Other statements:
- cdh1 (located in adherens junction) [direct assay: PMID 10456847]
- cdh1 (located in cell cortex) [direct assay: PMID 10456847]
- cdh1 (located in membrane) [direct assay: PMID 17728346]
- cdh1 (located in membrane) [sequence similarity: PMID 15689372]
- cdh1 (located in microvillus) [direct assay: PMID 10456847]
- cdh1 (located in not desmosome) [direct assay: PMID 10456847]
- cdh1 (located in plasma membrane) [direct assay: PMID 19911055]
- cdh1 (part of catenin complex) [direct assay: PMID 10456847]